geldanamycin
Homo sapiens, Comparative Toxicogenomics Database, MeSH C001277

Geldanamycin results in increased expression of mRNA:
- ACAP2, ACTR2, AFF3, AFF4, AGFG1, AKT3, AMOTL1, ANGPT1, ANKRD1, AP5M1, APELA, APPL2, ARB2A, ARFIP1, ASPM, ATP11B, ATP11C, ATP13A3, ATP13A5, ATRX, ATXN7L3B, BCOR, BDP1, BLTP2, BOD1L1, C5orf22, C5orf24, CAB39, CALD1, CASK, CBL, CCDC186, CCND2, CCNE2, CCNK, CDC27, CDCA2, CDH4, CDK13, CDK14, CDK6, CEP89, CEP95, CERS6, CLIP1, CLK4, COL12A1, COL25A1, COL8A1, CPAP, CPNE3, CRCP, CSNK2A1, CTDSPL2, CTNNA1, CUL5, DDR2, DDX17, DDX3X, DDX42, DDX6, DHX9, DIP2A, DLG1, DMD, DNAJC13, DST, E2F3, EDIL3, EDN1, EEA1, EHBP1, EHMT1, ELL2, EPB41L5, EPRS1, ERCC6L2, ESCO1, ESCO2, ETS1, EVI5, FAM111B, FANCB, FANCM, FBN1, FLT1, FN1, FRYL, G3BP1, GALNT5, GLS, GNG12, GOLIM4, GRIA3, GTF2A1, H1-3, HACD2, HCN1, HEATR1, HECTD1, HSP90AB1, HSPA4, HSPD1, HYCC1, ICE2, IL6ST, INHBA, INPP5A, IPO8, IQGAP1, ITGA1, ITGB3, JMJD1C, KAT6A, KBTBD2, KDM6A, RESF1, KIRREL1, KLF12, KLHL24, KMT2A, KNL1, LAMA4, LARP1B, LARP4, LARS1, LIMA1, LIN7A, LINC00968, LMAN1, LMO7, LPP, LRRC58, LSM14B, MALAT1, MAN1A2, MAP1B, MAP3K1, MAP3K5, MAP4K5, MAPKAPK2, MATR3, MBNL1, MBNL2, MBTD1, MCAM, MCM4, MDFIC, MDM2, MED13 (PMID 26705709)
- MED7, MET, METTL16, MIER1, MIR21, MIS18BP1, MMP16, MYO5A, MYOCD, MZT1, NASP, NBAS, NCOA2, MT-ND6, NEDD9, NES, NF1, NF2, NFAT5, NIPBL, NKTR, NPR3, NR2C2, NRK, OSBPL8, OTUD4, OXTR, PAPPA, PCBP2, PCM1, PDE4DIP, PDGFA, PEG10, PHACTR2, PHLDB2, PHTF2, PIK3CA, PIK3R1, PLPPR4, PLXNA2, PPM1K, PRKG1, PRMT2, PRPF6, PRR14L, PRRC2C, PSME4, PTAR1, PTBP3, PTPN11, PTPN12, PTPRA, PTPRD, PWAR5, PYGO1, RAB3B, RABEP1, RAPGEF2, RASSF8, RBAK, RBM26, RBMS3, RCAN1, RDH10, RFX7, RNGTT, ROCK2, RTTN, RUFY2, SAMD5, SAR1B, SCRN3, SCYL2, SEMA3D, SENP1, SEPTIN7P2, SERPINE1, SESN3, SETD2, SETX, SFPQ, SGMS2, SIKE1, SKIC3, SLAIN2, SLC16A1, SLC16A7, SLC2A13, SLC38A1, SLC39A6, SLC8A1, SLFN5, SMARCA2, SMC1A, SMCHD1, SOS2, SP4, SPTBN1, SRPRA, SRRM2, SRRT, ITPRID2, SUPT16H, TEAD1, TET2, TFPI, TGFB2, THBS1, TLE4, TLK1, TLL1, TLR4, TMEM33, TMOD3, TMTC3, TNFRSF10D, TNKS2, TOB2, TP53BP1, TPM4, TPP2, TPR, TRIM59, RO60, TRPC6, TTC3, UBE2H, UBN2, UGCG, UGGT1, UHMK1, USP10, USP12, USP25, USP36, VAPB, VMP1, VPS50, ZBED6, ZC3H11A, ZFHX4, ZFR, ZFX, ZMYND11, ZNF326, ZNF480, ZNF518A, ZNF638, ZNF655, ZNF660 (PMID 26705709)
- ZNF669, ZNF704, ZNF711, ZNF770, ZXDC (PMID 26705709)
- HSPA1A (PMID 25477506)

Geldanamycin results in decreased expression of protein:
- AKT1, CCND1 (PMID 24211270)
- BCL2, CDK4 (PMID 28673683)
- ERBB2, RAF1 (PMID 24450340)
- ESR1, PGR (PMID 11448926)
- AHR (PMID 20057149)
- EGFR (PMID 20007406)
- HIF1A (PMID 14726529)
- RNGTT (PMID 30166341)

Geldanamycin results in decreased expression of mRNA:
- MAPK1, POLR2B, RPLP0, STRN4, VDAC3, ZNF207 (PMID 30166341)
- ANGPTL1, MMP1, PTGS1, S100A4, TNFSF15 (PMID 26705709)
- CCND1 (PMID 17959518)

Geldanamycin results in increased degradation of protein:
- DDX3X, EIF4A1 (PMID 30821613)
- CHUK (PMID 15930313)
- ERBB2 (PMID 11071886)
- ESR1 (PMID 16037132)
- HIF1A (PMID 11980636)
- KCNH2 (PMID 12775586)
- PARP1 (PMID 17293044)
- PTK2 (PMID 9973544)

Geldanamycin results in decreased phosphorylation of protein:
- AKT1, MAPK1, MAPK3 (PMID 17293044)
- MAP2K1, MAP2K2 (PMID 19167484)
- PTK2 (PMID 12811834)

Geldanamycin results in increased expression of protein:
- CDH1 (PMID 17024233)
- HSPA1A (PMID 11448926)
- HSPA4 (PMID 16311509)
- HSPA5 (PMID 15141013)

Geldanamycin results in increased activity of protein:
- CASP3 (PMID 14576064)
- CASP7 (PMID 24998639)

Geldanamycin affects the expression of protein:
- HSPA5 (PMID 14576064)
- TP53 (PMID 24211270)

Geldanamycin affects the localization of protein:
- KCNH2 (PMID 12775586)
- TP53 (PMID 17293044)

Geldanamycin results in increased localization of protein:
- AHR (PMID 12237327)

Geldanamycin results in decreased stability of protein:
- ESR1 (PMID 11448926)

Geldanamycin binds to protein:
- HSP90B1 (PMID 8617772)

Geldanamycin results in decreased activity of protein:
- KCNH2 (PMID 12775586)

Geldanamycin results in decreased expression of protein modified form:
- KCNH2 (PMID 12775586)

Interactions in context:
- geldanamycin inhibits the reaction [TNF protein results in increased expression of ABCB1 mRNA] (PMID 37586545)
- benzyloxycarbonylleucyl-leucyl-leucine aldehyde inhibits the reaction [geldanamycin results in decreased expression of AHR protein] (PMID 20057149)
- [geldanamycin co-treated with Bortezomib] results in decreased expression of AKT1 protein (PMID 15781649)
- geldanamycin inhibits the reaction [Cadmium results in increased phosphorylation of AKT1 protein] (PMID 29993192)
- geldanamycin inhibits the reaction [Tretinoin results in increased phosphorylation of AKT1 protein] (PMID 17293044)
- geldanamycin results in decreased expression of and results in decreased phosphorylation of AKT1 protein (PMID 19167484)
- [geldanamycin co-treated with Bortezomib] results in decreased expression of BCL2 protein (PMID 15781649)
- geldanamycin inhibits the reaction [TNF protein results in increased expression of BCL2 mRNA] (PMID 37586545)
- BCL2L1 protein results in decreased susceptibility to geldanamycin (PMID 15781649)
- [geldanamycin co-treated with Bortezomib] results in decreased expression of BCL2L1 protein (PMID 15781649)
- [geldanamycin co-treated with Bortezomib] results in decreased expression of BIRC2 protein (PMID 15781649)
- Acetylcysteine inhibits the reaction [geldanamycin results in increased activity of CASP3 protein] (PMID 24998639)
- geldanamycin inhibits the reaction [Demecolcine results in increased activity of CASP3 protein] (PMID 12530016)
- geldanamycin inhibits the reaction [Nicotine results in increased activity of CASP3 protein] (PMID 12115584)
- Acetylcysteine inhibits the reaction [geldanamycin results in increased activity of CASP7 protein] (PMID 24998639)
- geldanamycin inhibits the reaction [Doxorubicin results in increased cleavage of CASP9 protein] (PMID 16311509)
- [geldanamycin co-treated with Bortezomib] results in decreased expression of CCND1 protein (PMID 15781649)
- geldanamycin inhibits the reaction [HSP90AA1 protein binds to SRC protein binds to CDC37 protein] (PMID 17223712)
- geldanamycin inhibits the reaction [Tetrachlorodibenzodioxin affects the localization of CDC37 protein] (PMID 17223712)
- geldanamycin promotes the reaction [CDH1 protein binds to CTNNB1 protein] (PMID 17024233)
- IL24 protein promotes the reaction [geldanamycin promotes the reaction [CDH1 protein binds to CTNNB1 protein]] (PMID 17024233)
- IL24 protein promotes the reaction [geldanamycin results in increased expression of CDH1 protein] (PMID 17024233)
- geldanamycin promotes the reaction [5-butyl-7-chloro-6-hydroxybenzo(c)quinolizinium inhibits the reaction [CFTR protein mutant form inhibits the reaction [[Colforsin co-treated with Genistein] results in increased transport of Iodides]]] (PMID 18230692)
- geldanamycin promotes the reaction [miglustat inhibits the reaction [CFTR protein mutant form inhibits the reaction [[Colforsin co-treated with Genistein] results in increased transport of Iodides]]] (PMID 18230692)
- geldanamycin promotes the reaction [miglustat results in increased activity of CFTR protein mutant form] (PMID 18230692)
- geldanamycin inhibits the reaction [TNF protein results in increased expression of CXCL8 mRNA] (PMID 11472980)
- geldanamycin inhibits the reaction [TNF protein results in increased expression of CXCL8 protein] (PMID 11472980)
- geldanamycin inhibits the reaction [Tetrachlorodibenzodioxin results in increased expression of CYP1A1 mRNA] (PMID 20057149)
- geldanamycin inhibits the reaction [TNF protein results in increased expression of EGFR mRNA] (PMID 37586545)
- geldanamycin promotes the reaction [Sulfasalazine results in decreased expression of EGFR protein] (PMID 20007406)
- [geldanamycin binds to HSP90B1 protein] inhibits the reaction [HSP90B1 protein binds to ERBB2 protein] (PMID 8617772)
- geldanamycin inhibits the reaction [Quercetin promotes the reaction [ERBB2 protein binds to HSP90AA1 protein]] (PMID 18655187)
- geldanamycin results in decreased expression of and results in increased ubiquitination of ERBB2 protein (PMID 18655187)
- Quercetin promotes the reaction [geldanamycin results in decreased expression of and results in increased ubiquitination of ERBB2 protein] (PMID 18655187)
- geldanamycin inhibits the reaction [Estradiol binds to ESR1 protein] (PMID 11448926)
- geldanamycin promotes the reaction [ESR1 protein binds to STUB1 protein] (PMID 16037132)
- STUB1 protein promotes the reaction [geldanamycin results in increased degradation of ESR1 protein] (PMID 16037132)
- geldanamycin inhibits the reaction [ammonium trichloro(dioxoethylene-O,O'-)tellurate results in increased expression of FGF7 protein] (PMID 14656992)
- benzyloxycarbonylleucyl-leucyl-leucine aldehyde inhibits the reaction [geldanamycin results in increased degradation of HIF1A protein] (PMID 11980636)
- geldanamycin inhibits the reaction [cobaltous chloride results in increased expression of HIF1A protein] (PMID 12811834)
- geldanamycin inhibits the reaction [TNF protein results in increased expression of HIF1A mRNA] (PMID 37586545)
- lactacystin inhibits the reaction [geldanamycin results in increased degradation of HIF1A protein] (PMID 11980636)
- geldanamycin inhibits the reaction [solanesol results in increased expression of HMOX1 mRNA] (PMID 25645596)
- geldanamycin inhibits the reaction [solanesol results in increased expression of HMOX1 protein] (PMID 25645596)
- geldanamycin inhibits the reaction [Dexamethasone results in increased expression of and results in increased activity of HPGD protein] (PMID 15680906)
- geldanamycin inhibits the reaction [solanesol promotes the reaction [HSF1 protein binds to STUB1 protein]] (PMID 25645596)
- geldanamycin results in increased phosphorylation of and results in increased activity of HSF1 protein (PMID 10632574)
- geldanamycin inhibits the reaction [KCNH2 protein binds to HSP90AA1 protein] (PMID 12775586)
- [geldanamycin results in increased expression of HSPA4 protein] which results in decreased susceptibility to Doxorubicin (PMID 16311509)
- Bortezomib promotes the reaction [geldanamycin results in increased expression of HSPA5 protein] (PMID 15141013)
- geldanamycin promotes the reaction [Bortezomib results in increased expression of HSPA5 protein] (PMID 15141013)
- geldanamycin inhibits the reaction [HTT protein binds to HTT protein] (PMID 11406612)
- geldanamycin inhibits the reaction [TNF protein results in increased expression of IL1B mRNA] (PMID 37586545)
- geldanamycin inhibits the reaction [Dieldrin results in increased phosphorylation of MAPK1 protein] (PMID 15888667)
- geldanamycin inhibits the reaction [Endosulfan results in increased phosphorylation of MAPK1 protein] (PMID 15888667)
- geldanamycin inhibits the reaction [Heptachlor results in increased phosphorylation of MAPK1 protein] (PMID 15888667)
- geldanamycin inhibits the reaction [Hexachlorocyclohexane results in increased phosphorylation of MAPK1 protein] (PMID 15888667)
- geldanamycin inhibits the reaction [Tretinoin results in increased phosphorylation of MAPK1 protein] (PMID 17293044)
- geldanamycin inhibits the reaction [Dieldrin results in increased phosphorylation of MAPK3 protein] (PMID 15888667)
- geldanamycin inhibits the reaction [Endosulfan results in increased phosphorylation of MAPK3 protein] (PMID 15888667)
- geldanamycin inhibits the reaction [Heptachlor results in increased phosphorylation of MAPK3 protein] (PMID 15888667)
- geldanamycin inhibits the reaction [Hexachlorocyclohexane results in increased phosphorylation of MAPK3 protein] (PMID 15888667)
- geldanamycin inhibits the reaction [Tretinoin results in increased phosphorylation of MAPK3 protein] (PMID 17293044)
- geldanamycin results in increased expression of and results in increased activity of MGMT protein (PMID 16950796)
- [geldanamycin co-treated with PTHLH protein modified form] results in increased expression of MMP1 mRNA (PMID 12724357)
- geldanamycin inhibits the reaction [TNF protein results in increased expression of NOS2 mRNA] (PMID 37586545)
- NQO1 protein results in increased reduction of geldanamycin (PMID 16825487)
- geldanamycin inhibits the reaction [Doxorubicin results in increased cleavage of PARP1 protein] (PMID 16311509)
- Tretinoin inhibits the reaction [geldanamycin results in increased degradation of PARP1 protein] (PMID 17293044)
- geldanamycin inhibits the reaction [sodium arsenite results in increased expression of PKM protein] (PMID 38977090)
- [geldanamycin co-treated with PTHLH protein modified form] results in decreased expression of PLAU mRNA (PMID 12724357)
- Bortezomib inhibits the reaction [geldanamycin results in decreased expression of and results in decreased phosphorylation of PRKAA1 protein] (PMID 37481222)
- geldanamycin results in decreased expression of and results in decreased phosphorylation of PRKAA1 protein (PMID 37481222)
- Bortezomib inhibits the reaction [geldanamycin results in decreased expression of and results in decreased phosphorylation of PRKAA2 protein] (PMID 37481222)
- geldanamycin results in decreased expression of and results in decreased phosphorylation of PRKAA2 protein (PMID 37481222)
- geldanamycin results in decreased expression of and results in decreased phosphorylation of RAF1 protein (PMID 19167484)
- geldanamycin inhibits the reaction [TNF protein affects the localization of RELA protein] (PMID 37586545)
- geldanamycin inhibits the reaction [TNF protein results in increased expression of RELA mRNA] (PMID 37586545)
- geldanamycin inhibits the reaction [Tetrachlorodibenzodioxin affects the localization of SRC protein] (PMID 17223712)
- Bortezomib inhibits the reaction [geldanamycin results in decreased expression of and results in decreased phosphorylation of STK11 protein] (PMID 37481222)
- geldanamycin results in decreased expression of and results in decreased phosphorylation of STK11 protein (PMID 37481222)
- Tretinoin inhibits the reaction [geldanamycin affects the localization of TP53 protein] (PMID 17293044)

Effects on cell and tissue processes:
- Acetylcysteine inhibits the reaction [geldanamycin results in increased apoptotic DNA fragmentation], in K562 Cells (PMID 24998639)
- geldanamycin inhibits the reaction [Nicotine results in increased apoptotic DNA fragmentation], in Fibroblasts, Cell Line, Transformed (PMID 12115584)
- geldanamycin results in increased apoptotic DNA fragmentation, in K562 Cells (PMID 24998639)
- geldanamycin inhibits the reaction [Nicotine results in increased apoptotic process], in Fibroblasts, Cell Line, Transformed (PMID 12115584)
- geldanamycin results in increased apoptotic process, in Breast, Cell Line, Tumor (PMID 18442981)
- geldanamycin inhibits the reaction [APP protein modified form results in increased cell death], in Cell Line, Tumor (PMID 19138859)
- Acetylcysteine inhibits the reaction [geldanamycin results in decreased cell population proliferation], in K562 Cells (PMID 24998639)
- Bortezomib promotes the reaction [geldanamycin results in decreased cell population proliferation], in Breast, Cell Line, Tumor (PMID 15141013)
- geldanamycin promotes the reaction [Bortezomib results in decreased cell population proliferation], in Breast, Cell Line, Tumor (PMID 15141013)
- geldanamycin results in decreased cell population proliferation, in Breast, Cell Line, Tumor (PMID 15141013, 19138859)
- geldanamycin results in decreased cell population proliferation, in K562 Cells (PMID 24998639)
- geldanamycin results in decreased cell population proliferation, in MCF-7 Cells (PMID 19138859)
- EGFR protein affects the reaction [geldanamycin results in decreased cellular metabolic process], in Brain, Cell Line, Tumor (PMID 37586545)
- geldanamycin results in decreased cellular metabolic process, in HCT116 Cells (PMID 37586545)
- geldanamycin results in decreased cellular metabolic process, in Brain, Cell Line, Tumor (PMID 37586545)
- geldanamycin results in decreased cellular metabolic process, in Blood, Cell Line, Tumor (PMID 37586545)
- geldanamycin results in decreased cellular metabolic process, in Blood, Cells, Cultured (PMID 37586545)
- TP53 protein affects the reaction [geldanamycin results in decreased cellular metabolic process], in HCT116 Cells (PMID 37586545)
- geldanamycin results in decreased glutathione biosynthetic process, in K562 Cells (PMID 24998639)
- geldanamycin affects mitotic cell cycle process, in Breast, Cell Line, Tumor (PMID 18442981)
- [geldanamycin affects mitotic cell cycle process] which results in decreased mitotic S phase, in Breast, Cell Line, Tumor (PMID 18442981)
- [geldanamycin affects mitotic cell cycle process] which results in increased mitotic G1 phase, in Breast, Cell Line, Tumor (PMID 18442981)
- Acetylcysteine inhibits the reaction [geldanamycin results in increased negative regulation of mitotic cell cycle], in K562 Cells (PMID 24998639)
- geldanamycin results in increased negative regulation of mitotic cell cycle, in K562 Cells (PMID 24998639)
- [geldanamycin binds to HSP90AA1 protein] which results in increased negative regulation of protein polymerization, in Lung, Bronchi, Epithelial Cells, Cell Line (PMID 37481222)
- geldanamycin inhibits the reaction [Tretinoin results in increased neuron projection extension], in Cell Line, Tumor (PMID 19138859)
- geldanamycin results in decreased positive regulation of protein refolding, in Embryo, Mammalian, Lung, Fibroblasts, Cell Line (PMID 28673683)
- geldanamycin results in decreased positive regulation of protein refolding, in Keratinocytes, Cell Line (PMID 28673683)
- geldanamycin inhibits the reaction [[TNF protein affects protein import into nucleus] which results in increased import of RELA protein], in HEK293 Cells (PMID 37586545)
- Bortezomib promotes the reaction [geldanamycin results in increased protein ubiquitination], in Breast, Cell Line, Tumor (PMID 15141013)
- geldanamycin results in increased protein ubiquitination, in Breast, Cell Line, Tumor (PMID 15141013)
- Acetylcysteine inhibits the reaction [geldanamycin results in increased reactive oxygen species metabolic process], in K562 Cells (PMID 24998639)
- geldanamycin results in increased reactive oxygen species metabolic process, in K562 Cells (PMID 24998639)
- geldanamycin results in decreased translation, in Ovary, Cell Line, Tumor (PMID 30821613)
